Curated chemical-gene interactions, Comparative Toxicogenomics Database
Organism: Homo sapiens

The compound results in increased expression of mRNA:
- BIRC3, BIRC7 (PMID 12837940)
- HGF (PMID 15802798)

The compound results in decreased expression of protein:
- IL12RB1, IL12RB2, TNF (PMID 9927516)

The compound results in increased expression of protein:
- BIRC3 (PMID 12837940)
- HGF (PMID 15802798)

The compound results in decreased expression of mRNA:
- IL12A, IL12B (PMID 9927516)

The compound affects the expression of mRNA:
- ADRB2 (PMID 24705868)

The compound results in decreased activity of protein:
- CASP3 (PMID 12837940)

The compound results in increased phosphorylation of protein:
- CREB1 (PMID 12837940)

Interactions in context:
- Chenodeoxycholic Acid inhibits the reaction [the compound results in increased expression of HGF protein] (PMID 15802798)
- Deoxycholic Acid inhibits the reaction [the compound results in increased expression of HGF protein] (PMID 15802798)
- Dexamethasone inhibits the reaction [the compound results in increased expression of HGF protein] (PMID 15802798)
- Glycochenodeoxycholic Acid inhibits the reaction [the compound results in increased expression of HGF protein] (PMID 15802798)
- Taurochenodeoxycholic Acid inhibits the reaction [the compound results in increased expression of HGF protein] (PMID 15802798)
- TGFB1 inhibits the reaction [the compound results in increased expression of HGF protein] (PMID 15802798)
- Ursodeoxycholic Acid inhibits the reaction [the compound results in increased expression of HGF mRNA] (PMID 15802798)
- Ursodeoxycholic Acid inhibits the reaction [the compound results in increased expression of HGF protein] (PMID 15802798)
- the compound results in decreased expression of [IL12A protein binds to IL12B protein] (PMID 9927516)
- the compound promotes the reaction [Lipopolysaccharides results in increased expression of PTGS2 mRNA] (PMID 11095985)

Effects on cell and tissue processes:
- the compound results in increased cAMP biosynthetic process, in Lung, Cell Line (PMID 24705868)
- 9-(tetrahydro-2-furyl)-adenine inhibits the reaction [[Tetradecanoylphorbol Acetate co-treated with the compound co-treated with 1-Methyl-3-isobutylxanthine] results in increased cAMP metabolic process], in Foreskin, Melanocytes, Cells, Cultured (PMID 29179997)
- 9-(tetrahydro-2-furyl)-adenine inhibits the reaction [[[Tetradecanoylphorbol Acetate co-treated with the compound co-treated with 1-Methyl-3-isobutylxanthine] results in increased cAMP metabolic process] which results in increased abundance of Cyclic AMP], in Foreskin, Melanocytes, Cells, Cultured (PMID 29179997)
- [Tetradecanoylphorbol Acetate co-treated with the compound co-treated with 1-Methyl-3-isobutylxanthine] results in increased cAMP metabolic process, in Foreskin, Melanocytes, Cells, Cultured (PMID 29179997)
- [[Tetradecanoylphorbol Acetate co-treated with the compound co-treated with 1-Methyl-3-isobutylxanthine] results in increased cAMP metabolic process] which results in increased abundance of Cyclic AMP, in Foreskin, Melanocytes, Cells, Cultured (PMID 29179997)
- the compound inhibits the reaction [EGF protein results in increased cell population proliferation], in Kidney Glomerulus, Epithelial Cells, Cells, Cultured (PMID 1662063)
- the compound results in increased positive regulation of guanylate cyclase activity, in Caco-2 Cells (PMID 29262310)
- the compound results in increased positive regulation of nitric oxide biosynthetic process, in Caco-2 Cells (PMID 29262310)

Compound: Cholera Toxin (MeSH D002772)
